# seven transmembrane 7tm
Organism: Homo sapiens
Source: HPMR, functional category of intercellular communication
Parent category: receptor

Members (491):
1. ACKR1, ACKR3, ACKR4, ACVR1B, ACVR1C, ACVR2A, ACVR2B, ACVRL1, ADCYAP1R1, ADGRA1, ADGRA2, ADGRA3, ADGRB1, ADGRB2, ADGRB3, ADGRD1, ADGRD2, ADGRE1, ADGRE3, ADGRE4P, ADGRF1, ADGRF2P, ADGRF3, ADGRF4, ADGRF5, ADGRG1, ADGRG2, ADGRG3, ADGRG4, ADGRG5, ADGRG6, ADGRG7, ADGRL1, ADGRL2, ADGRL3, ADGRL4, ADGRV1, ADIPOR1, ADIPOR2, ADORA1, ADORA2A, ADORA2B, ADORA3, ADRA1A, ADRA1B, ADRA1D, ADRA2A, ADRA2B, ADRA2C, ADRB1
2. ADRB2, ADRB3, AGTR1, AGTR2, AMHR2, APLNR, AVPR1A, AVPR1B, AVPR2, BAMBI, BDKRB1, BDKRB2, BMPR1A, BMPR1B, BMPR2, BRS3, BUD31, C3AR1, C5AR1, C5AR2, CALCRL, CASR, CCKAR, CCKBR, CCR1, CCR10, CCR2, CCR3, CCR4, CCR5, CCR6, CCR7, CCR8, CCR9, CCRL2, CELSR1, CELSR2, CELSR3, CHRM1, CHRM2, CHRM3, CHRM4, CHRM5, CMKLR1, CNR1, CNR2, CRHR1, CRHR2, CX3CR1, CXCR1
3. CXCR2, CXCR3, CXCR4, CXCR5, CXCR6, CYSLTR1, CYSLTR2, DRD1, DRD2, DRD3, DRD4, DRD5, EDNRA, EDNRB, F2R, F2RL1, F2RL2, F2RL3, FFAR1, FFAR2, FFAR3, FFAR4, FPR1, FPR2, FPR3, FSHR, FZD10, FZD2, FZD3, FZD4, FZD5, FZD6, FZD7, FZD8, FZD9, GABBR1, GABBR2, GALR1, GALR2, GALR3, GCGR, GHRHR, GHSR, GIPR, GLP1R, GLP2R, GNRHR2, GPBAR1, GPER1, GPR101
4. GPR107, GPR108, GPR119, GPR132, GPR135, GPR137B, GPR137C, GPR139, GPR141, GPR142, GPR143, GPR146, GPR148, GPR150, GPR151, GPR152, GPR155, GPR156, GPR160, GPR161, GPR171, GPR173, GPR174, GPR176, GPR18, GPR182, GPR183, GPR19, GPR20, GPR21, GPR22, GPR25, GPR26, GPR27, GPR31, GPR32, GPR34, GPR35, GPR37L1, GPR39, GPR42, GPR45, GPR50, GPR52, GPR55, GPR61, GPR63, GPR65, GPR68, GPR75
5. GPR78, GPR82, GPR83, GPR84, GPR85, GPR87, GPR88, GPR89A, GPRC5A, GPRC5B, GPRC5C, GPRC5D, GPRC6A, GRM1, GRM2, GRM3, GRM4, GRM5, GRM6, GRM7, GRM8, GRPR, HCAR1, HCAR2, HCAR3, HCRTR1, HCRTR2, HEXIM1, HRH1, HRH2, HRH3, HRH4, HTR1A, HTR1B, HTR1E, HTR1F, HTR2A, HTR2B, HTR2C, HTR4, HTR5A, HTR6, HTR7, KISS1R, LGR4, LGR5, LGR6, LHCGR, LPAR2, LPAR3
6. LPAR4, LPAR5, LPAR6, LTB4R, LTB4R2, MAS1, MAS1L, MC1R, MC2R, MC3R, MC4R, MC5R, MCHR1, MCHR2, MRGPRD, MRGPRE, MRGPRF, MRGPRX1, MRGPRX2, MRGPRX3, MRGPRX4, MTNR1A, MTNR1B, NMBR, NMUR1, NMUR2, NPBWR1, NPBWR2, NPFFR1, NPFFR2, NPSR1, NPY1R, NPY2R, NPY4R, NPY5R, NPY6R, NTSR1, NTSR2, OPN1LW, OPN1MW, OPN1SW, OPN3, OPN4, OPN5, OPRK1, OPRL1, OPRM1, OR10A4, OR10A5, OR10A7
7. OR10AD1, OR10G8, OR10G9, OR10H1, OR10H2, OR10H3, OR10H4, OR10J1, OR10J5, OR10Q1, OR10S1, OR10T2, OR10X1, OR10Z1, OR11A1, OR11H6, OR12D2, OR12D3, OR13C3, OR13C4, OR13C5, OR13C9, OR14A16, OR14C36, OR14L1, OR1A1, OR1A2, OR1D2, OR1D4, OR1E1, OR1E2, OR1F1, OR1F2P, OR1G1, OR1I1, OR1L8, OR1M1, OR1S1, OR1S2, OR2A4, OR2AG1, OR2AP1, OR2B11, OR2B2, OR2C1, OR2C3, OR2D2, OR2D3, OR2F1, OR2H1
8. OR2H2, OR2M5, OR2S2, OR2T10, OR2T12, OR2T34, OR2T4, OR2W1, OR2Y1, OR3A1, OR3A3, OR4C12, OR4D2, OR4F3, OR4K14, OR4L1, OR4S1, OR4S2, OR4X2, OR51A7, OR51B2, OR51B4, OR51E2, OR51F1, OR51L1, OR51S1, OR52A1, OR52B2, OR52R1, OR52W1, OR52Z1P, OR56B4, OR5A2, OR5AR1, OR5B21, OR5D18, OR5I1, OR5L1, OR5M3, OR5M8, OR5P2, OR5P3, OR5T2, OR5V1, OR6A2, OR6C6, OR6K6, OR6N1, OR6P1, OR6Q1
9. OR6T1, OR7A17, OR7A5, OR7C2, OR7D2, OR7D4, OR8B12, OR8B4, OR8B8, OR8H1, OR8I2, OR8K3, OR8K5, OR8U3, OR9G4, OR9I1, OXER1, OXGR1, OXTR, P2RY1, P2RY10, P2RY11, P2RY12, P2RY13, P2RY14, P2RY2, P2RY4, P2RY6, P2RY8, PAQR3, PAQR5, PAQR6, PAQR7, PAQR9, PRLHR, PROKR1, PROKR2, PTAFR, PTGDR, PTGDR2, PTGER1, PTGER2, PTGER3, PTGER4, PTGFR, PTGIR, PTH1R, PTH2R, QRFPR, RGR
10. RHO, RRH, RXFP1, RXFP2, RXFP3, RXFP4, S1PR2, S1PR3, S1PR4, S1PR5, SCTR, SMO, SSTR1, SSTR2, SSTR3, SSTR4, SSTR5, SUCNR1, TAAR2, TAAR3P, TAAR5, TAAR6, TAAR8, TAAR9, TACR2, TAS1R1, TAS1R2, TAS1R3, TBXA2R, TGFBR1, TGFBR2, TM7SF3, TMEM181, TPRA1, TRHR, TSHR, UTS2R, VIPR1, VIPR2, WLS, XCR1